Mrpl53 (MGI:MGI:1915749)
Organism: Mus musculus
Type: Gene Ontology causal activity model

Annotated activities:
- Mrpl53 has no recorded molecular function [GO_REF:0000015]
Other statements:
- Mrpl53 (located in mitochondrion) [PMID 18614015]